a cis-delta13-C32:1-[acp] (cpd28447) in ModelSEED biochemistry

formula C46H86N3O9PR2S, charge 0; SMILES *[NH2+][C@@H](COP(=O)([O-])OCC(C)(C)[C@@H](O)C(=O)NCCC(=O)NCCSC(=O)CCCCCCCCCCC/C=C\CCCCCCCCCCCCCCCCCC)C(*)=O

Synonyms: cis-delta13-lacceroyl-ACPs

MetaCyc cis-delta13-lacceroyl-ACPs

Formed in:
- NADH + H+ + a trans-delta2-cis-delta13-C32:2-[acp] <=> NAD + a cis-delta13-C32:1-[acp] (rxn26617, EC 1.3.1.10)
Consumed in:
- Malonyl-acyl-carrierprotein- + a cis-delta13-C32:1-[acp] <=> CO2 + Holo-ACP-Synthases + a cis-delta15-3-oxo-C34:1-[acp] (rxn26625, EC 2.3.1.41)
- Malonyl-acyl-carrierprotein- + a cis-delta13-C32:1-[acp] <=> CO2 + ACP + a cis-delta15-3-oxo-C34:1-[acp] (rxn47877)